# ubiquitin-like 1-activating enzyme E1 A
KEGG ortholog K10684
Symbol: UBLE1A, SAE1
EC: 6.2.1.45

[Pathways]
Ubiquitin mediated proteolysis (map04120)

[Functional classification]
KEGG Orthology (KO) > Brite Hierarchies > Protein families: genetic information processing > Ubiquitin system
Enzymes > 6. Ligases > 6.2  Forming carbon-sulfur bonds > 6.2.1  Acid-thiol ligases > 6.2.1.45  E1 ubiquitin-activating enzyme
Ubiquitin system > Ubiquitin-activating enzymes (E1) > UBL-activating enzymes

[Genes in model organisms]
Homo sapiens (human): SAE1
Mus musculus (house mouse): Sae1
Drosophila melanogaster (fruit fly): Aos1
Caenorhabditis elegans (nematode): aos-1
Saccharomyces cerevisiae (budding yeast): AOS1
Arabidopsis thaliana (thale cress): SAE1A, SAE1B
Rattus norvegicus (rat): Sae1
Danio rerio (zebrafish): sae1
Schizosaccharomyces pombe (fission yeast): rad31
Oryza sativa japonica (Japanese rice): 4350554

[References]
Lois LM and Lima CD. Structures of the SUMO E1 provide mechanistic insights into SUMO activation and E2 recruitment to E1. EMBO J 24:439-51 (2005) doi:10.1038/sj.emboj.7600552
